# HspR regulon

Organism: Mycobacterium avium 104
Source: RegPrecise 3
Regulator type: Transcription factor
Regulation mode: repressor
Size: 6 genes in 3 operons
Method: comparative genomics reconstruction; positions are relative to the first gene's start codon

Regulated operons:
- hsp. Site: TTAAGCGTGGTCGACTCAT at -99 (score 4.9). Genes: hsp (MAV_4906): Heat shock protein Hsp20.
- dnaK-grpE-dnaJ-hspR. Sites: TTGAGCGAACCGGACTGAA at -119 (score 5.1); TTGAGCGGGGTTCACTCAG at -64 (score 5.3). Genes: dnaK (MAV_4808): Chaperone protein DnaK; grpE (MAV_4807): Heat shock protein GrpE; dnaJ (MAV_4806): Chaperone protein DnaJ; hspR (MAV_4805): Heat shock response transcriptional regulator HspR, MerR family.
- clpB. Site: TTGAGCGGAACAGACTCAA at -78 (score 5.6). Genes: clpB (MAV_4793): ATP-dependent chaperone ClpB.

Biological process: Heat shock response
Effector: Heat shock
Regulator family: MerR
Regulator locus tag: MAV_4805
Regulog: HspR - Mycobacteriaceae
